Shikimate biosynthesis

Organism: Plasmodium falciparum 3D7
Source: Malaria Parasite Metabolic Pathways (MPMP)

Proteins in the map:
- 3-Dehydroquinate synthase (EC 4.2.3.4): PF3D7_0206300 (pentafunctional AROM polypeptide, putative, pseudogene)
- Aminodeoxy chorismate lyase (EC 4.1.3.38): PF3D7_1458400 (aminodeoxychorismate lyase)
- Aminodeoxy-chorismate synthase (EC 2.6.1.85): PF3D7_0922400 (para-aminobenzoic acid synthetase)
- Chorismate synthase (EC 4.2.3.5): PF3D7_0623000 (chorismate synthase)
- pentafunctional AROM polypeptide, putative, pseudogene, 3-dehydroquinate dehydratase (EC 4.2.1.10): PF3D7_0206300 (pentafunctional AROM polypeptide, putative, pseudogene)
- pentafunctional AROM polypeptide, putative, pseudogene, 3-phosphoshikimate 1-carboxyvinyltransferas (EC 2.5.1.19): PF3D7_0206300 (pentafunctional AROM polypeptide, putative, pseudogene)
- pentafunctional AROM polypeptide, putative, pseudogene, shikimate kinase (EC 2.7.1.71): PF3D7_0206300 (pentafunctional AROM polypeptide, putative, pseudogene)
- shikimate dehydrogenase (EC 1.1.1.25): PF3D7_1444700 (shikimate dehydrogenase, putative)

Category: Biochemistry > Cofactors & Other Substances
